RHEA:85151: an N(4)-{alpha-Neu5Ac-(2->6)-beta-D-Gal-(1->4)-beta-D-GlcNAc-(1->2)-alpha-D-Man-(1->3)-[beta-D-GlcNAc-(1->4)]-[beta-D-GlcNAc-(1->2)-alpha-D-Man-(1->6)]-beta-D-Man-(1->4)-beta-D-GlcNAc-(1->4)-beta-D-GlcNAc}-L-asparaginyl-[protein] + UDP-alpha-D-galactose = an N(4)-{alpha-Neu5Ac-(2->6)-beta-D-Gal-(1->4)-beta-D-GlcNAc-(1->2)-alpha-D-Man-(1->3)-[beta-D-GlcNAc-(1->4)]-[beta-D-Gal-(1->4)-beta-D-GlcNAc-(1->2)-alpha-D-Man-(1->6)]-beta-D-Man-(1->4)-beta-D-GlcNAc-(1->4)-beta-D-GlcNAc}-L-asparaginyl-[protein] + UDP + H(+)

Left side:
- an N(4)-{alpha-Neu5Ac-(2->6)-beta-D-Gal-(1->4)-beta-D-GlcNAc-(1->2)-alpha-D-Man-(1->3)-[beta-D-GlcNAc-(1->4)]-[beta-D-GlcNAc-(1->2)-alpha-D-Man-(1->6)]-beta-D-Man-(1->4)-beta-D-GlcNAc-(1->4)-beta-D-GlcNAc}-L-asparaginyl-[protein]: GENERIC:20517; reactive part an N(4)-{alpha-Neu5Ac-(2->6)-beta-D-Gal-(1->4)-beta-D-GlcNAc-(1->2)-alpha-D-Man-(1->3)-[beta-D-GlcNAc-(1->4)]-[beta-D-GlcNAc-(1->2)-alpha-D-Man-(1->6)]-beta-D-Man-(1->4)-beta-D-GlcNAc-(1->4)-beta-D-GlcNAc}-L-Asn residue (CHEBI:234205)
- UDP-alpha-D-galactose [UDP-α-D-galactose(2−)]: CHEBI:66914; formula C15H22N2O17P2, charge -2; SMILES O=c1ccn([C@@H]2O[C@H](COP(=O)([O-])OP(=O)([O-])O[C@H]3O[C@H](CO)[C@H](O)[C@H](O)[C@H]3O)[C@@H](O)[C@H]2O)c(=O)[nH]1
Right side:
- an N(4)-{alpha-Neu5Ac-(2->6)-beta-D-Gal-(1->4)-beta-D-GlcNAc-(1->2)-alpha-D-Man-(1->3)-[beta-D-GlcNAc-(1->4)]-[beta-D-Gal-(1->4)-beta-D-GlcNAc-(1->2)-alpha-D-Man-(1->6)]-beta-D-Man-(1->4)-beta-D-GlcNAc-(1->4)-beta-D-GlcNAc}-L-asparaginyl-[protein]: GENERIC:20505; reactive part an N(4)-{alpha-Neu5Ac-(2->6)-beta-D-Gal-(1->4)-beta-D-GlcNAc-(1->2)-alpha-D-Man-(1->3)-[beta-D-GlcNAc-(1->4)]-[beta-D-Gal-(1->4)-beta-D-GlcNAc-(1->2)-alpha-D-Man-(1->6)]-beta-D-Man-(1->4)-beta-D-GlcNAc-(1->4)-beta-D-GlcNAc}-L-Asn residue (CHEBI:234196)
- UDP [UDP(3−)]: CHEBI:58223; formula C9H11N2O12P2, charge -3; SMILES O=c1ccn([C@@H]2O[C@H](COP(=O)([O-])OP(=O)([O-])[O-])[C@@H](O)[C@H]2O)c(=O)[nH]1
- H(+) [hydron]: CHEBI:15378; formula H, charge 1; SMILES [H+]
Reaction SMILES (left to right): *N[C@@H](CC(=O)N[C@@H]1O[C@H](CO)[C@@H](O[C@@H]2O[C@H](CO)[C@@H](O[C@@H]3O[C@H](CO[C@H]4O[C@H](CO)[C@@H](O)[C@H](O)[C@@H]4O[C@@H]4O[C@H](CO)[C@@H](O)[C@H](O)[C@H]4NC(C)=O)[C@@H](O[C@@H]4O[C@H](CO)[C@@H](O)[C@H](O)[C@H]4NC(C)=O)[C@H](O[C@H]4O[C@H](CO)[C@@H](O)[C@H](O)[C@@H]4O[C@@H]4O[C@H](CO)[C@@H](O[C@@H]5O[C@H](CO[C@]6(C(=O)[O-])C[C@H](O)[C@@H](NC(C)=O)[C@]([H])([C@H](O)[C@H](O)CO)O6)[C@H](O)[C@H](O)[C@H]5O)[C@H](O)[C@H]4NC(C)=O)[C@@H]3O)[C@H](O)[C@H]2NC(C)=O)[C@H](O)[C@H]1NC(C)=O)C(*)=O.O=C1C=CN([C@@H]2O[C@H](COP(=O)([O-])OP(=O)([O-])O[C@H]3O[C@H](CO)[C@H](O)[C@H](O)[C@H]3O)[C@@H](O)[C@H]2O)C(=O)N1>>*N[C@@H](CC(=O)N[C@@H]1O[C@H](CO)[C@@H](O[C@@H]2O[C@H](CO)[C@@H](O[C@@H]3O[C@H](CO[C@H]4O[C@H](CO)[C@@H](O)[C@H](O)[C@@H]4O[C@@H]4O[C@H](CO)[C@@H](O[C@@H]5O[C@H](CO)[C@H](O)[C@H](O)[C@H]5O)[C@H](O)[C@H]4NC(C)=O)[C@@H](O[C@@H]4O[C@H](CO)[C@@H](O)[C@H](O)[C@H]4NC(C)=O)[C@H](O[C@H]4O[C@H](CO)[C@@H](O)[C@H](O)[C@@H]4O[C@@H]4O[C@H](CO)[C@@H](O[C@@H]5O[C@H](CO[C@]6(C(=O)[O-])C[C@H](O)[C@@H](NC(C)=O)[C@]([H])([C@H](O)[C@H](O)CO)O6)[C@H](O)[C@H](O)[C@H]5O)[C@H](O)[C@H]4NC(C)=O)[C@@H]3O)[C@H](O)[C@H]2NC(C)=O)[C@H](O)[C@H]1NC(C)=O)C(*)=O.O=C1C=CN([C@@H]2O[C@H](COP(=O)([O-])OP(=O)([O-])[O-])[C@@H](O)[C@H]2O)C(=O)N1.[H+]
Status: approved, chemically balanced.

Enzymes curated in Swiss-Prot (4 proteins, 4 organisms):
- Bos taurus (Bovine): B4GALT1, Beta-1,4-galactosyltransferase 1 (P08037; physiological direction left-to-right; experimental; PMID:35872821)
- Homo sapiens (Human): B4GALT1, Beta-1,4-galactosyltransferase 1 (P15291; physiological direction left-to-right; by similarity)
- Mus musculus (Mouse): B4galt1, Beta-1,4-galactosyltransferase 1 (P15535; physiological direction left-to-right; by similarity)
- Rattus norvegicus (Rat): B4galt1, Beta-1,4-galactosyltransferase 1 (P80225; physiological direction left-to-right; by similarity)

Literature: PMID:35872821
